Reaction: S-(N-Benzylthiocarbamoyl)glutathione (MNXM169045) = H(+) (MNXM1) + benzyl isothiocyanate (MNXM3923) + glutathione (MNXM490899)
Mass and charge balanced.
Compounds:
- S-(N-Benzylthiocarbamoyl)glutathione (MNXM169045; sabiorkM:25229), C18H24N4O6S2, charge 0, SMILES N[C@@H](CCC(O)=N[C@@H](CSC(S)=NCC1=CC=CC=C1)C(O)=NCC(=O)O)C(=O)O
- H(+) (MNXM1; mnx:PROTON), H, charge 1, SMILES [H+]
- benzyl isothiocyanate (MNXM3923; chebi:17484), C8H7NS, charge 0, SMILES S=C=NCC1=CC=CC=C1
- glutathione (MNXM490899; chebi:57925), C10H16N3O6S, charge -1, SMILES [NH3+][C@@H](CCC(=O)N[C@@H](CS)C(=O)NCC(=O)[O-])C(=O)[O-]

The same reaction in each source database:
- SABIO-RK: Reduced glutathione + Benzyl isothiocyanate = S-(N-Benzylthiocarbamoyl)glutathione

Names: glutathione transferase
EC numbers: 2.5.1.18 (glutathione transferase)
Source identifiers: SABIO-RK 10319
MetaNetX MNXR129611
